Pathway: pyridoxal 5'-phosphate salvage
Organism: Enterobacter sp. (strain 638)

Class: Cofactor metabolism

Sub-pathway: pyridoxal 5'-phosphate from pyridoxamine 5'-phosphate
Step 1 of 1: Pyridoxine/pyridoxamine 5'-phosphate oxidase, gene pdxH (Ent638_1810), UniProt A4W9V9, EC 1.4.3.5
  pyridoxamine 5'-phosphate + O2 + H2O = pyridoxal 5'-phosphate + H2O2 + NH4(+) [RHEA:15817]
  pyridoxine 5'-phosphate + O2 = pyridoxal 5'-phosphate + H2O2 [RHEA:15149]
  Cofactors: FMN
  Evidence for the pathway: by sequence model

Sub-pathway: pyridoxal 5'-phosphate from pyridoxine 5'-phosphate
Step 1 of 1: Pyridoxine/pyridoxamine 5'-phosphate oxidase, gene pdxH (Ent638_1810), UniProt A4W9V9, EC 1.4.3.5
  pyridoxamine 5'-phosphate + O2 + H2O = pyridoxal 5'-phosphate + H2O2 + NH4(+) [RHEA:15817]
  pyridoxine 5'-phosphate + O2 = pyridoxal 5'-phosphate + H2O2 [RHEA:15149]
  Cofactors: FMN
  Evidence for the pathway: by sequence model
